# retigabine derivative 10g
Type: synthetic organic

Targets:
Kv7.4 [KCNQ4] (activator, selective; pEC50 6.0; human; PMID 30655942)
Kv7.5 [KCNQ5] (activator, selective; pEC50 6.0; human; PMID 30655942)